small subunit ribosomal protein S37
KEGG ortholog K27290
Symbol: MRPS37, CHCHD1, MRP10

Pathways
Ribosome (map03010)

Functional classification
KEGG Orthology (KO) > Brite Hierarchies > Protein families: genetic information processing > Ribosome
Ribosome > Ribosomal proteins > Mitochondria/ Chloroplast > Small subunit
Ribosomal proteins [br01610.html] > Ribosomal proteins in prokaryotes and eukaryotes

Genes in model organisms
Drosophila melanogaster (fruit fly): CG12848
Saccharomyces cerevisiae (budding yeast): MRP10
Schizosaccharomyces pombe (fission yeast): mrp10

Cross-references
GO: 0005763

References
Jin C et al. Cloning and characterization of MRP10, a yeast gene coding for a mitochondrial ribosomal protein. Curr Genet 31:228-34 (1997) PMID:9065385
